byp (ZFIN:ZDB-GENE-070117-2504)
Organism: Danio rerio
Type: Gene Ontology causal activity model

Annotated activities:
- ZDB-GENE-070117-2504 acts causally upstream of or within blood circulation [mutant phenotype: PMID 9007249]